JAML
Organism: Homo sapiens
Protein name: Junctional adhesion molecule-like

Receptors in cell-cell communication lists:
1. CXADR (Coxsackievirus and adenovirus receptor): listed by Baccin 2019 (via LIANA), ConnectomeDB2025, ICELLNET v2, LIANA consensus, NicheNet v2, connectomeDB2020; Chemokine: CX3C; plasma membrane ligand; PMID 15800062
2. CD320 (CD320 antigen): listed by ICELLNET v2, NicheNet v2; most lists have ligand and receptor the other way round; PMID 35922511
3. FCRL4 (Fc receptor-like protein 4): listed by NicheNet v2